Relations of Homo sapiens SNORA35 in Comparative Toxicogenomics Database, through Pathway Commons

SNORA35 is affected by paracetamol [PMID 22230336]; valproic acid [PMID 29154799].